Relations of Homo sapiens RHOXF1 in Comparative Toxicogenomics Database, through Pathway Commons
Gene-to-gene relations here were derived automatically, often by joining two papers through a shared chemical. They need not mean that one gene acts on the other.

RHOXF1 is affected by 17beta-estradiol [PMID 31614463]; 5-aza-2'-deoxycytidine [PMID 19679824]; Arsenic [PMID 25304211]; CGP 52608 [PMID 28238834]; butanal [PMID 26079696]; lead(0) [PMID 19921347]; malathion [PMID 37047231]; pentanal [PMID 26079696]; silicon dioxide [PMID 25895662].
RHOXF1 is in a complex with RORA.